# Glyoctamide (USAN/INN)
KEGG drug D04355

[Properties]
  Formula: C16H24N2O3S
  Exact mass: 324.1508
  Mol weight: 324.44

[Efficacy]
  Antidiabetic

[Class]
  Antidiabetic agent
  DG01508  Sulfonylurea receptor agonist
  DG01734  Sulfonylurea
  DG02044  Hypoglycemic agent
  DG01734  Sulfonylurea

[Classification]
  Drug groups > Antidiabetic agent > DG01508  Sulfonylurea receptor agonist > DG01734  Sulfonylurea
  Drug groups > Antidiabetic agent > DG02044  Hypoglycemic agent > DG01734  Sulfonylurea

[Cross-references]
  CAS: 1038-59-1
  PubChem: 47206261
  ChEBI: 229907
  LigandBox: D04355
  J-GLOBAL: J9.480C
